Relations of Homo sapiens STAU2 in Comparative Toxicogenomics Database, through Pathway Commons
This database curates links between chemicals and genes. Its gene-to-gene pairs are inferred by rule, often only because both genes are linked to the same chemical, so the cited papers may not show a direct effect.

STAU2 has its expression controlled by EGF [PMID 24758408]; INS [PMID 28628672]; NOG [PMID 27188386].
STAU2 has its state changed by ABCB1 [PMID 25728017, 28903495]; ALAD [PMID 16341691, 19515364, 20510440, 28903495, 30025905, 30081045]; ALDH2 [PMID 28212632, 28903495]; BACH1 [PMID 28903495, 36096218]; GCLM [PMID 25728017, 28903495]; GSTT1 [PMID 25728017, 28903495]; HECTD4 [PMID 28212632, 28903495]; MT2A [PMID 22005883, 28903495]; MYL2 [PMID 28212632, 28903495]; SLC11A2 [PMID 25483413, 28903495]; SLC4A7 [PMID 17687451, 28903495]; STIM1 [PMID 24953315, 28903495]; TRPC1 [PMID 24953315, 28903495]; VDR [PMID 19515364, 20692022, 23433214, 28903495].
STAU2 is affected by (-)-epigallocatechin 3-gallate [PMID 22079256]; 17beta-estradiol [PMID 24758408]; 3-isobutyl-1-methyl-7H-xanthine [PMID 28628672]; 4,4'-sulfonyldiphenol [PMID 28628672, 31601247]; CH-223191 [PMID 28655636]; FR900359 [PMID 37730182]; Gold [PMID 25523186]; N(alpha)-methyl-L-tryptophan [PMID 31054353]; Resveratrol [PMID 23557933]; Zinc deficiency [PMID 18593933]; acrolein [PMID 32699268, 32845096]; aflatoxin B1 [PMID 19770486, 21641981, 22100608]; alpha-pinene [PMID 32699268]; aristolochic acid A [PMID 33212167]; benzo[a]pyrene [PMID 19770486, 20064835, 20106945, 21632981, 26238291, 27901495]; benzo[a]pyrene diol epoxide I [PMID 26238291]; bisphenol A [PMID 31601247]; bisphenol F [PMID 31601247]; caffeine [PMID 35688186]; cinnamaldehyde [PMID 19524605]; cyclosporin A [PMID 20106945, 25562108]; dexamethasone [PMID 28628672]; disodium selenite [PMID 18175754]; dorsomorphin [PMID 27188386]; doxorubicin [PMID 29803840].
STAU2 is affected by ethyl methanesulfonate [PMID 23649840]; formaldehyde [PMID 23649840]; fulvestrant [PMID 31601247]; gallic acid [PMID 34408198]; indometacin [PMID 28628672]; lead(0) [PMID 28903495]; methyl methanesulfonate [PMID 23649840, 26011545]; methylarsonous acid [PMID 23487506]; ozone [PMID 32699268, 32845096]; phenylmercury acetate [PMID 26272509, 27188386]; potassium chromate [PMID 22079256]; quercetin [PMID 21632981]; ribonucleotide; silicon dioxide [PMID 25895662]; thapsigargin [PMID 22378314]; trichostatin A [PMID 15901671, 26272509, 27188386]; valproic acid [PMID 23179753, 24383497, 26272509, 27188386, 28001369]; vanadyl sulfate [PMID 16330358]; volatile organic compound [PMID 32699268].